# Basal body;Cytokinetic bridge;End piece;Flagellar centriole;Mitotic spindle;Primary cilium;Principal piece
Organism: Homo sapiens
Source: HPA subcellular, additional location

Members (8):
1. TUBB1, TUBB2A, TUBB2B, TUBB3, TUBB4A, TUBB6, TUBB8, TUBB8B